Curated chemical-gene interactions, Comparative Toxicogenomics Database
Organism: Rattus norvegicus

Interactions in context:
- [PTGR1 protein co-treated with NADP] affects the reduction of the compound (PMID 11524419)

Compound: 1-pentene-3-one (MeSH C057461)
